DMGDH (Homo sapiens): relations recorded in HumanCyc
These relations were computed from reaction records, so a cited paper may support only one of the underlying steps.

DMGDH catalyses a step that follows the step catalysed by ALDH1L1 [PMID 6180732, 18848533]; ALDH1L2 [PMID 6180732, 21238436]; ATIC [PMID 6180732, 9378707]; DHFR [PMID 6180732, 6323448]; DHFR2 [PMID 6180732, 21876188]; GART [PMID 6180732, 12450384]; MTR [PMID 2407589, 6180732, 9013615].
DMGDH catalyses a step that precedes the step catalysed by GTPBP3 [PMID 6180732, 12011058, 12370316]; MTHFD1 [PMID 1881876, 6180732]; MTHFD2 [PMID 6180732, 18804703]; MTHFD2L [PMID 6180732, 21163947]; MTHFR [PMID 2383427, 6180732, 11929966, 29891918]; MTO1 [PMID 6180732, 12011058, 12370316]; PIPOX [PMID 1123190, 6180732, 10444331, 10642506, 10767172]; TYMS [PMID 2656695, 6180732].